A KEGG ortholog group

Diseases
- Brown-Vialetto-Van Laere syndrome (H01903)
- Riboflavin deficiency (H02544)

Functional classification
- KEGG Orthology (KO) > Brite Hierarchies > Protein families: signaling and cellular processes > Transporters
- Transporters > Solute carrier family (SLC) > SLC52: Riboflavin transporter

Name of this ortholog: riboflavin transporter 1/3
KEGG ortholog K22117
Symbol: SLC52A1_2, RFT1_3

Genes in model organisms
- Homo sapiens (human): SLC52A1, SLC52A2
- Mus musculus (house mouse): Slc52a2
- Rattus norvegicus (rat): Slc52a2
- Danio rerio (zebrafish): slc52a2

Cross-references
- GO: 0032217
- TC: 2.A.125.1.1 2.A.125.1.3

References
- Yao Y et al. Identification and comparative functional characterization of a new human riboflavin transporter hRFT3 expressed in the brain. J Nutr 140:1220-6 (2010) doi:10.3945/jn.110.122911
